GRIK1-AS2 (Homo sapiens): relations recorded in Comparative Toxicogenomics Database

GRIK1-AS2 is affected by cadmium atom [PMID 35301059].